Protein complexes predicted from mass spectrometry experiments, hu.MAP 3.0, confidence level 1 of 6 (1 is the highest)
Organism: Homo sapiens
Each line gives the genes, then the name.

MCRIP1, LSM12, NUFIP2, ATXN2L, ATXN2, MCRIP2 -> Complex 00480.1
PEX11B, TSNARE1 -> Complex 00481.1
BRCA2, KIF11, MLF1, BLTP2 -> Complex 00482.1
EMB, KIAA0825, SLC16A11 -> Complex 00483.1
ORM1, AHSG, APOA4, P0C0L4 -> Complex 00484.1
PRG2, PTGS1, PKD1, FOXF1, LRP8, B4GALNT3, MINPP1 -> Complex 00485.1
KCTD1, KCTD3 -> Complex 00486.1
MYBL1, MYBL2, RBL1, RBL2, LIN52, LIN9, LIN54, LIN37, TESMIN -> Complex 00487.1
CDSN, SERPINB12 -> Complex 00488.1
EPB41L2, SRSF10, U2AF2, NKTR, TRA2B, RNPS1, VANGL1, EPB41L1, CWC22, ACIN1 -> Complex 00489.1
MTERF4, NSUN4, MYEF2 -> Complex 00490.1
KCTD2, TMEM45A, KCTD5 -> Complex 00491.1
PAK4, PAK6 -> Complex 00492.1
SLC35C1, MLST8 -> Complex 00493.1
GBP6, GBP7 -> Complex 00494.1
LASP1, USP34, ZNF764 -> Complex 00495.1
SARS1, DUS3L -> Complex 00496.1
CKM, TMEM98 -> Complex 00497.1
CXorf66, FRMD4B -> Complex 00498.1
ID4, ASCL3 -> Complex 00499.1
ZFYVE9, SMAD3, SMAD2 -> Complex 00500.1
GNAZ, SLC25A41, MVB12B -> Complex 00501.1
RAC2, DOCK3, DOCK4, ELMO1, DOCK2, ELMO3 -> Complex 00502.1
XRCC6, XRCC5, LIG4 -> Complex 00503.1
SPATA31D3, ROM1, MICB, MICA -> Complex 00504.1
UTF1, FOXJ3 -> Complex 00505.1
SAMD7, SAMD11 -> Complex 00506.1
MFAP3L, OPRL1 -> Complex 00507.1
HACD1, NIPA2, SLC49A4, C6orf62, SLC22A4 -> Complex 00508.1
HEPACAM, C1orf87 -> Complex 00509.1
RFTN1, ATG2A, WDR45 -> Complex 00510.1
TTK, ABHD6, C5AR2 -> Complex 00511.1
BRF1, NEIL2, SMYD3, PSG11 -> Complex 00512.1
CHAD, CNPY4, RXFP1 -> Complex 00513.1
PAPSS1, PAPSS2 -> Complex 00514.1
TMPRSS3, PIGB -> Complex 00515.1
RFPL2, ZNF410 -> Complex 00516.1
PSMD9, POC1A, SAXO6, AKIP1 -> Complex 00517.1
TNF, TNFRSF1A, TRADD, DOLK -> Complex 00518.1
LIPA, GAL3ST2 -> Complex 00519.1
